Ligand: (RS)-(tetrazol-5-yl)glycine
Type: synthetic organic

Targets:
1. GluN1 [GRIN1] (agonist, full agonist, non-selective; human)
2. GluN2A [GRIN2A] (agonist, full agonist, non-selective; human; GluN2D > GluN2C = GluN2B > GluN2A)
3. GluN2B [GRIN2B] (agonist, full agonist, non-selective; human; GluN2D > GluN2C = GluN2B > GluN2A)
4. GluN2C [GRIN2C] (agonist, full agonist, non-selective; human; GluN2D > GluN2C = GluN2B > GluN2A)
5. GluN2D [GRIN2D] (agonist, full agonist, non-selective; human; GluN2D > GluN2C = GluN2B > GluN2A)